Automatic matches of the figure's words to Homo sapiens gene names (unchecked): PFN1, RHOA, RAC1, SRF, CTNNB1
Automatic matches of the figure's words to Mus musculus gene names (unchecked): Pfn1, Rhoa, Rac1, Srf, Ctnnb1

Caption: Potential mechanism model of lnc23 regulating proliferation and differentiation of bovine skeletal muscle satellite cells. Lnc23 may reduce the inhibited effect of PFN1 on RhoA and Rac1 by binding to PFN1, thereby promoting myogenic differentiation via the SRF and β‐catenin/TGF signalling pathway or the Arp2/3 complex‐mediated actin polymerization and cell fusion
Paper: A novel lncRNA promotes myogenesis of bovine skeletal muscle satellite cells via PFN1‐RhoA/Rac1. Mingming Chen, et al. J Cell Mol Med. 2021 Jul;25(13):5988-6005. PMC8256363, F9
Pathway figure: Novel lncRNA promotes myogenesis of bovine skeletal muscle satellite cells via PFN1‐RhoA/Rac1
